Regulated entity: PI4K2A
Type: protein
Organism: Homo sapiens
Identifier: Q9BTU6
Protein name: Phosphatidylinositol 4-kinase type 2-alpha

Curated causal relations that act on it:
ATR (Serine/threonine-protein kinase ATR) down-regulates PI4K2A (indirect).
  Evidence (PMID 18082599; Homo sapiens): Plk1 itself is negatively regulated by the ddr in an atm/atr-dependent manner.

adenosine (small molecule) down-regulates the activity of PI4K2A by chemical inhibition.
  Evidence (PMID 21704602; in vitro): Both PI4K2A and PI4K2B were inhibited by adenosine at concentrations that do not significantly inhibit PI4KA and PI4KB actitvity